Pathway figure: Microbial bile acids shape the immunosuppressive tumor immune microenvironment (TIME)
Paper: Interplay between bile acids, gut microbiota, and the tumor immune microenvironment: mechanistic insights and therapeutic strategies. Yan Tong, et al. Front Immunol. 2025;16(NA). PMC12354525, F2
Possible Homo sapiens genes, matched automatically to the figure's text: GCA, BAS, TAM

Caption: Microbial bile acids shape the immunosuppressive tumor immune microenvironment (TIME). This schematic illustrates how the gut microbiota transforms host-derived bile acids (BAs) into immunomodulatory metabolites that shape an immunosuppressive tumor immune microenvironment (TIME). Primary BAs (PBAs; e.g., cholic acid (CA), chenodeoxycholic acid (CDCA)) and conjugated BAs (e.g., taurocholic acid (TCA)) are synthesized in the liver and secreted into the intestine. There, microbial species (e.g., Clostridium, Bacteroides) convert them via bile salt hydrolase (BSH), 7α-dehydroxylation, and related enzymatic reactions into secondary BAs (SBAs), including deoxycholic acid (DCA), lithocholic acid (LCA), and isolithocholic acid (iso-LCA). These BAs cross the intestinal barrier and enter the TIME via systemic circulation or local signaling. Within the TIME, specific BAs bind to host receptors on immune or tumor cells to mediate immunosuppressive effects. DCA promotes M2 macrophage polarization and impairs CD8+ T cell function; tumor-cell Takeda G-protein-coupled receptor 5 (TGR5) signaling enhances regulatory T cell (Treg) recruitment. LCA similarly supports M2 polarization and Treg accumulation. iso-LCA suppresses natural killer (NK) cell cytotoxicity and induces apoptosis. TCA promotes the expansion of myeloid-derived suppressor cells (MDSCs). Color-coded immune cell types reflect functional states: immunosuppressive cells (M2 macrophages, Tregs, MDSCs) appear in warm tones; effector cells (CD8+ T cells, NK cells) are shown in cooler tones, though functionally impaired. Tumor cells appear in purple. Color-coded arrows represent BA-specific signaling pathways, and target icons denote therapeutic intervention points (e.g., microbial enzymes, BA receptors, microbiota composition). By Figdraw
